Carfentanil Action Pathway
Source: PathBank, through Pathway Commons. Organism: Homo sapiens.
The pairs below are inferred automatically from reactions and complexes. Any citations are for those, not for the pair itself.

Binary relations derived from the pathway's reactions:
- Each of ABCC8, KCND2, KCNE2, KCNH2, KCNIP2 catalyses a step that precedes the step catalysed by ATP1A1, ATP1A2, ATP1A3, ATP1A4, ATP1B1, ATP1B2, ATP1B3, FXYD2 [PMID 2430951, 2477373, 2559024, 2838329, 8798450, 8918259 and 64 more].
- ALG10B catalyses a step that precedes the step catalysed by ATP1A1, ATP1A2, ATP1A3, ATP1A4, ATP1B1, ATP1B2, ATP1B3, FXYD2.
- Each of ATP1A1, ATP1A2, ATP1A3, ATP1A4, ATP1B1, ATP1B2, ATP1B3, FXYD2 catalyses a step that precedes the step catalysed by CHRNA4, CHRNB2, SCN10A, SCN1B, SCN5A [PMID 1309946, 1325650, 2430951, 2477373, 2559024, 2838329 and 51 more]; SNTA1, SNTB1, SNTB2.
- Each of CHRNA4, CHRNB2 catalyses a step that precedes the step catalysed by ATP1A1, ATP1A2, ATP1A3, ATP1A4, ATP1B1, ATP1B2, ATP1B3, FXYD2 [PMID 1309946, 1325650, 2430951, 2477373, 2559024, 2838329 and 51 more].
- Each of ABCC8, KCND2, KCNE2, KCNH2, KCNIP2 controls transport of the chemical potassium(1+) [PMID 9023774, 9230439, 9452476, 9831708, 10025409, 10219239 and 51 more].
- ALG10B controls transport of the chemical potassium(1+).
- Each of CACNA1A, CACNB1, GRIN1, GRIN2A, ORAI1 controls transport of the chemical calcium(2+) [PMID 1309948, 2457808, 2844759, 5961668, 6218823, 8107964 and 49 more].
- Each of CACNA1C, CACNA2D2 controls transport of the chemical calcium(2+) [PMID 1309948, 2457808, 2844759, 5961668, 6218823, 7641683 and 63 more].
- Each of CACNA1G, CACNA1H, GRIN3A, KCNQ2, KCNQ3, KCNQ4, KCNQ5 controls transport of the chemical calcium(2+).
- Each of CHRNA4, CHRNB2 controls transport of the chemical sodium(1+) [PMID 1309946, 1325650, 7720699, 8626462, 8987816, 9037075 and 38 more]; potassium(1+); calcium(2+) [PMID 1309948, 2457808, 2844759, 5961668, 6218823, 8107964 and 49 more].
- Each of SCN10A, SCN1B, SCN5A controls transport of the chemical sodium(1+) [PMID 1309946, 1325650, 7720699, 8626462, 8987816, 9037075 and 38 more].
- Each of SNTA1, SNTB1, SNTB2 controls transport of the chemical sodium(1+).
- Found in complexes with one another: ATP1A1, ATP1A2, ATP1A3, ATP1A4, ATP1B1, ATP1B2, ATP1B3, FXYD2 [PMID 14681455, 18075585, 19542013, 21228272, 25772291, 35803952 and 1 more].
- Found in complexes with one another: CACNA1A, CACNA2D2, CACNB1.
- Found in complexes with one another: GRIN1, GRIN2A, GRIN3A [PMID 14681455, 18184566, 19793963, 22246434, 24386575, 25556790 and 1 more].
- Found in complexes with one another: CHRNA4, CHRNB2 [PMID 12202488].
- Found in complexes with one another: KCND2, KCNIP2 [PMID 11747815, 14681455].
- Found in complexes with one another: SCN10A, SCN1B.

Genes (36): ABCC8, ALG10B, ATP1A1, ATP1A2, ATP1A3, ATP1A4, ATP1B1, ATP1B2, ATP1B3, CACNA1A, CACNA1C, CACNA1G, CACNA1H, CACNA2D2, CACNB1, CHRNA4, CHRNB2, FXYD2, GRIN1, GRIN2A, GRIN3A, KCND2, KCNE2, KCNH2, KCNIP2, KCNQ2, KCNQ3, KCNQ4, KCNQ5, ORAI1, SCN10A, SCN1B, SCN5A, SNTA1, SNTB1, SNTB2
Small molecules (3): calcium(2+); potassium(1+); sodium(1+)